Automatic matches of the figure's words to Homo sapiens gene names (unchecked): CDK6, CDK4, MIR675, H19

Caption: Model showing the proposed mechanisms of lncRNA-mediated regulation of the RB pathway. pRB binds target transcription factors such as E2F and inhibits their activity in the G1 phase. Cyclin Ds-CDK4/6 phosphorylate pRB and activate E2F-mediated transcription in late G1, which regulates the expression of several growth-promoting genes and S phase entry. The transcription of H19 lncRNA from the H19 locus is mediated by E2F1. H19 lncRNA is processed to generate miR-675, which binds to RB mRNA and inhibits its translation
Paper: Cell cycle regulation by long non-coding RNAs. Masatoshi Kitagawa, et al. Cell Mol Life Sci. 2013;70(24):4785-4794. PMC3830198, Fig. 4
Pathway figure: Model showing the proposed mechanisms of lncRNA-mediated regulation of the RB pathway
